Reaction: S-adenosyl-L-homocysteine + 6-methoxy, 4',5,6,7-tetrahydroxyisoflavone = S-adenosyl-L-methionine + 4',5,6,7-tetrahydroxyisoflavone
Not balanced or not checked.

The same reaction in each source database:
- ModelSEED: S-Adenosyl-L-methionine + 4',5,6,7-tetrahydroxyisoflavone = S-Adenosyl-homocysteine + H+ + 6-methoxy, 4',5,6,7-tetrahydroxyisoflavone

Names: RXN2GG-5223.c
EC numbers: 2.1.1.-
Source identifiers: ModelSEED rxn28817
MetaNetX MNXR178537
